NAD(+) biosynthesis in Helicobacter pylori (strain ATCC 700392 / 26695) (Campylobacter pylori)

Class: Cofactor biosynthesis

Sub-pathway: quinolinate from iminoaspartate
Step 1 of 1: Quinolinate synthase, gene nadA (HP_1356), UniProt O25910, EC 2.5.1.72
  iminosuccinate + dihydroxyacetone phosphate => quinolinate + phosphate + 2 H2O + H(+) [RHEA:25888]
  Cofactors: [4Fe-4S] cluster
  Location: Cytoplasm
  Function: Catalyzes the condensation of iminoaspartate with dihydroxyacetone phosphate to form quinolinate.
  Evidence for the pathway: by sequence model

Sub-pathway: nicotinate D-ribonucleotide from quinolinate
Step 1 of 1: Probable nicotinate-nucleotide pyrophosphorylase [carboxylating], gene nadC (HP_1355), UniProt O25909, EC 2.4.2.19
  nicotinate beta-D-ribonucleotide + CO2 + diphosphate = quinolinate + 5-phospho-alpha-D-ribose 1-diphosphate + 2 H(+) [RHEA:12733]
  Function: Involved in the catabolism of quinolinic acid (QA).

Sub-pathway: deamido-NAD(+) from nicotinate D-ribonucleotide
Step 1 of 1: Probable nicotinate-nucleotide adenylyltransferase, gene nadD (HP_1337), UniProt O25895, EC 2.7.7.18
  nicotinate beta-D-ribonucleotide + ATP + H(+) = deamido-NAD(+) + diphosphate [RHEA:22860]
  Function: Catalyzes the reversible adenylation of nicotinate mononucleotide (NaMN) to nicotinic acid adenine dinucleotide (NaAD).

Sub-pathway: NAD(+) from deamido-NAD(+) (ammonia route)
Step 1 of 1: NH(3)-dependent NAD(+) synthetase, gene nadE (HP_0329), UniProt O25096, EC 6.3.1.5
  deamido-NAD(+) + NH4(+) + ATP = AMP + diphosphate + NAD(+) + H(+) [RHEA:21188]
  Evidence for the pathway: by sequence model
